Coordinated Conformational Processing of the Tumor Suppressor Protein p53 by the Hsp70 and Hsp90 Chaperone Machineries.
Source: Biofactoid, through Pathway Commons. Organism: Homo sapiens.
Genes (3): HSP90AB1, HSPA1A, TP53
These relations were computed from reaction records, so a cited paper may support only one of the underlying steps.

Relations between its molecules:
- Found in complexes with one another: HSP90AB1, HSPA1A, TP53 [PMID 11707406].